MNXR120735: reaction in the MetaNetX namespace

Reaction: L-leucine + a PhsC non-ribosomal peptide synthase + N-acetyldemethylphosphinothricinyl-L-alanyl-[PhsB non-ribosomal peptide synthase] + ATP = diphosphate + a PhsB non-ribosomal peptide synthase + N-acetyldemethylphosphinothricinyl-L-alanyl-L-leucyl-[PhsC non-ribosomal peptide synthase] + H(+) + AMP
Mass and charge balanced.
Compounds:
- L-leucine (MNXM1106761; chebi:57427), C6H13NO2, charge 0, SMILES CC(C)C[C@H]([NH3+])C(=O)[O-]
- a PhsC non-ribosomal peptide synthase (MNXM163263; metacycM:PhsC), C14H25N3O8PS*2, charge -1, SMILES [*]N[C@@H](COP(=O)([O-])OCC(C)(C)[C@@H](O)C(=O)NCCC(=O)NCCS)C([*])=O
- N-acetyldemethylphosphinothricinyl-L-alanyl-[PhsB non-ribosomal peptide synthase] (MNXM163856; metacycM:AcDMPT-L-Alanyl-PhsB), C23H39N5O13P2S*2, charge -2, SMILES [*]N[C@@H](COP(=O)([O-])OCC(C)(C)[C@@H](O)C(=O)NCCC(=O)NCCSC(=O)[C@H](C)NC(=O)[C@H](CC[PH](=O)[O-])NC(C)=O)C([*])=O
- ATP (MNXM3; chebi:30616), C10H12N5O13P3, charge -4, SMILES NC1=NC=NC2=C1N=CN2[C@@H]1O[C@H](COP(=O)([O-])OP(=O)([O-])OP(=O)([O-])[O-])[C@@H](O)[C@H]1O
- diphosphate (MNXM11; chebi:33019), HO7P2, charge -3, SMILES [H]OP(=O)([O-])OP(=O)([O-])[O-]
- a PhsB non-ribosomal peptide synthase (MNXM163723; metacycM:PhsB), C14H25N3O8PS*2, charge -1, SMILES [*]N[C@@H](COP(=O)([O-])OCC(C)(C)[C@@H](O)C(=O)NCCC(=O)NCCS)C([*])=O
- N-acetyldemethylphosphinothricinyl-L-alanyl-L-leucyl-[PhsC non-ribosomal peptide synthase] (MNXM164946; metacycM:AcDMPT-L-Alanyl-L-Leucyl-PhsC), C29H50N6O14P2S*2, charge -2, SMILES [*]N[C@@H](COP(=O)([O-])OCC(C)(C)[C@@H](O)C(=O)NCCC(=O)NCCSC(=O)[C@H](CC(C)C)NC(=O)[C@H](C)NC(=O)[C@H](CC[PH](=O)[O-])NC(C)=O)C([*])=O
- H(+) (MNXM1; mnx:PROTON), H, charge 1, SMILES [H+]
- AMP (MNXM728294; chebi:456215), C10H12N5O7P, charge -2, SMILES NC1=NC=NC2=C1N=CN2[C@@H]1O[C@H](COP(=O)([O-])[O-])[C@@H](O)[C@H]1O
EC numbers: 6.2.1

The same reaction in each source database:
- MetaCyc RXN-17195: N-acetyldemethylphosphinothricinyl-L-alanyl-[PhsB non-ribosomal peptide synthase] + L-leucine + a PhsC non-ribosomal peptide synthase + ATP => N-acetyldemethylphosphinothricinyl-L-alanyl-L-leucyl-[PhsC non-ribosomal peptide synthase] + AMP + diphosphate + a PhsB non-ribosomal peptide synthase + H+
